Exchange and demand reactions in an unnamed organism
Subsystem of iMsOB3b (BioModels BIOMD0000001081), a genome-scale metabolic model of an unnamed organism. It holds 96 reactions.

Boundary reactions, cytoplasm, both ways: tRNA Thr; tRNA Ala; tRNA Ile; S adenosyl 4 methylthio 2 oxobutanoate; tRNA Trp; tRNA Phe; thiF; thiI; tRNA Gln; thiS; tRNA Glu; tRNA Gly; 5 deoxyribose 1 phosphate; tRNA Leu; 7 8 dihydromethanopterin; tRNA Cys; tRNA His; tRNA Pro; tRNA Arg; tRNA Lys; tRNA Tyr; oxidized_rubredoxin; tRNA Asn; tRNA Asp; oxidized electron acceptor; tRNA Ser; tRNA Met.

Boundary reactions, extracellular, closed by default: acetate; ethylamine; pyruvate; 5 dehydro D gluconate; formate; D_xylonate; D_ribose; decanoate; 3 O b D galactopyranosyl D arabinose; thiosulfate; D_arabinonate; S lactate; L_arabinonate; acetoacetate; propanoate; glycolate; glycerone; D_arabinose; 2_oxoglutarate; methanol; H2O2; L_aspartate; D_ribonate; D_xylose; ethanol; 1 2 propanediol; formaldehyde; NH3; oxalate; D_glucose; fumarate; 2 deoxy D ribose; L_lyxonate; succinate; L_lyxose; ethanolamine; putrescine; 3 O b D galactopyranosyl D arabinonate; L_arabinose; L_glutamate; S malate; citrate; D_gluconate; L_tartrate; 2 deoxy D ribonate; methylamine; dinitrogen.

Boundary reactions, extracellular, both ways: H2O; H; Ca2; S lactaldehyde; Mg2; CO2; Fe2; Cu2; SO42; molybdate; Cl; phosphate; K; Na; O2; Mn2; Zn2; Co2.

Boundary reactions, cytoplasm, closed by default: Light.

Boundary reactions, extracellular, enters the system: NO3; methane.

Boundary reactions, extracellular, leaves the system: nitrite.